CCDC14 (coiled-coil domain containing 14)
Signalling relations curated in SPIKE. Organism: Homo sapiens.

Interacts with: UBQLN4 (IP) [PMID 16713569]; CEP63 (Y2H) [PMID 17145710]; MAPK14 (Y2H) [PMID 20936779]; MAGEA11 (IP) [PMID 16189514, 16713569]